RHEA:44708: a 1-acyl-sn-glycero-3-phosphoethanolamine + a 1-acyl-sn-glycero-3-phosphocholine = sn-glycerol 3-phosphocholine + a 1,2-diacyl-sn-glycero-3-phosphoethanolamine

Participants:
- a 1-acyl-sn-glycero-3-phosphoethanolamine [1-acyl-sn-glycero-3-phosphoethanolamine zwitterion]: CHEBI:64381; formula C6H13NO7PR, charge 0; SMILES [1*]C(=O)OC[C@@H](O)COP(=O)([O-])OCC[NH3+]
- a 1-acyl-sn-glycero-3-phosphocholine [1-O-acyl-sn-glycero-3-phosphocholine]: CHEBI:58168; formula C9H19NO7PR, charge 0; SMILES [1*]C(=O)OC[C@@H](O)COP(=O)([O-])OCC[N+](C)(C)C
- sn-glycerol 3-phosphocholine [choline alfoscerate]: CHEBI:16870; formula C8H20NO6P, charge 0; SMILES C[N+](C)(C)CCOP(=O)([O-])OC[C@H](O)CO
- a 1,2-diacyl-sn-glycero-3-phosphoethanolamine [1,2-diacyl-sn-glycero-3-phosphoethanolamine zwitterion]: CHEBI:64612; formula C7H12NO8PR2, charge 0; SMILES [1*]C(=O)OC[C@H](COP(=O)([O-])OCC[NH3+])OC([2*])=O
Reaction SMILES (left to right): [1*]C(=O)OC[C@@H](O)COP(=O)([O-])OCC[NH3+].[1*]C(=O)OC[C@@H](O)COP(=O)([O-])OCC[N+](C)(C)C>>C[N+](C)(C)CCOP(=O)([O-])OC[C@H](O)CO.[1*]C(=O)OC[C@H](COP(=O)([O-])OCC[NH3+])OC([2*])=O
Status: approved, chemically balanced.
General form of 1 reaction(s):
- 1-hexadecanoyl-sn-glycero-3-phosphoethanolamine + 1-hexadecanoyl-sn-glycero-3-phosphocholine = 1,2-dihexadecanoyl-sn-glycero-3-phosphoethanolamine + sn-glycerol 3-phosphocholine (RHEA:40899)

Enzymes curated in Swiss-Prot (3 proteins, 3 organisms):
- Rattus norvegicus (Rat): Aspg, 60 kDa lysophospholipase (O88202; physiological direction left-to-right; experimental; PMID:10320809)
- Homo sapiens (Human): ASPG, 60 kDa lysophospholipase (Q86U10; physiological direction left-to-right; by similarity)
- Mus musculus (Mouse): Aspg, 60 kDa lysophospholipase (A0JNU3; physiological direction left-to-right; by similarity)

Literature: PMID:10320809
